Organism: Escherichia coli K-12 MG1655
Location: Cytoplasm
General function: Energy production and conversion
Specific function: Covalent carrier of the coenzyme of citrate lyase

## Metabolites
Acetic acid; Citric acid; Oxalacetic acid

## Gene Ontology
Component: cell part; cytoplasm; intracellular part

## References
PMID 9278503, PMID 16738553, PMID 8905232

Protein: Citrate lyase acyl carrier protein (citD, b0617, UniProt P69330); also called Citrate lyase gamma chain